Organism: Burkholderia cenocepacia (strain HI2424)

Member: Phosphatidylglycerol--prolipoprotein diacylglyceryl transferase, gene lgt (Bcen2424_2460), UniProt A0K9N3, EC 2.5.1.145
  L-cysteinyl-[prolipoprotein] + a 1,2-diacyl-sn-glycero-3-phospho-(1'-sn-glycerol) = an S-1,2-diacyl-sn-glyceryl-L-cysteinyl-[prolipoprotein] + sn-glycerol 1-phosphate + H(+) [RHEA:56712]
  Location: Cell inner membrane; Multi-pass membrane protein
  Function: Catalyzes the transfer of the diacylglyceryl group from phosphatidylglycerol to the sulfhydryl group of the N-terminal cysteine of a prolipoprotein, the first step in the formation of mature lipoproteins.
  Evidence for the pathway: by sequence model

Pathway: lipoprotein biosynthesis (diacylglyceryl transfer) (protein modification) in Burkholderia cenocepacia (strain HI2424).
